MNXR193573: reaction in the MetaNetX namespace

Reaction: UDP (MNXM1102128) + alpha-D-Gal-(1->4)-alpha-D-GalNAc-(1->3)-alpha-D-GalNAc-diphospho-ditrans,octacis-undecaprenol (MNXM1132654) + H(+) (MNXM1) = UDP-alpha-D-galactose (MNXM1104754) + alpha-D-GalNAc-(1->3)-alpha-D-GalNAc-di-trans,octa-cis-undecaprenyl diphosphate (MNXM1368165)
Mass and charge balanced.
EC numbers: 2.4.1

The same reaction in each source database:
- MetaCyc RXN-21967: UDP-alpha-D-galactose + alpha-D-GalNAc-(1->3)-alpha-D-GalNAc-PP-Und => alpha-D-Gal-(1->4)-alpha-D-GalNAc-(1->3)-alpha-D-GalNAc-diphospho-ditrans,octacis-undecaprenol + UDP + H+
